Nucleotides and nucleic acids in Escherichia coli BL21(DE3)
Subsystem of iEC1356_Bl21DE3, a genome-scale metabolic model of Escherichia coli BL21(DE3). It holds 1 reaction.
The model file names no subsystems; reactions are grouped by the subsystem or pathway that their identifiers have in BiGG, VMH, KEGG or MetaCyc, so a group may be only a fragment of its pathway.

1. Uricase, EC 1.7.3.3
   2 H2O + O2 + Urate → Allantoin + CO2 + Hydrogen peroxide  (cytosol)
   Rhea 30654, 30652; MetaNetX MNXR105159